Reaction: alpha-D-ribofuranose 5-phosphate = 2 H(+) + L-ribulose 5-phosphate
Mass and charge balanced.
Compounds:
- alpha-D-ribofuranose 5-phosphate (MNXM1363910; chebi:18189), C5H11O8P, charge 0, SMILES O=P(O)(O)OC[C@H]1O[C@H](O)[C@H](O)[C@@H]1O
- H(+) (MNXM1; mnx:PROTON), H, charge 1, SMILES [H+]
- L-ribulose 5-phosphate (MNXM901; chebi:58226), C5H9O8P, charge -2, SMILES O=C(CO)[C@@H](O)[C@@H](O)COP(=O)([O-])[O-]

The same reaction in each source database:
- ModelSEED: L-ribulose-5-phosphate = ribose-5-phosphate

Names: Ribose 5 Phosphate Epimerase; JM_Cre_73; ribose-5-phosphate isomerase
EC numbers: 5.3.1.6 (ribose-5-phosphate isomerase)
Source identifiers: ModelSEED rxn33860
MetaNetX MNXR180391
